A biochemical reaction

[Equation]
all-trans-13,14-Dihydroretinol + Acceptor <=> Retinol + Reduced acceptor

[Compounds]
- Acceptor (C00028)
- Reduced acceptor (C00030)
- Retinol (C00473, C20H30O)
- all-trans-13,14-Dihydroretinol (C15492, C20H32O)

[Substrate-product pairs]
- Retinol / all-trans-13,14-Dihydroretinol (RC01835)

[Pathways]
- Retinol metabolism (map00830)

The reaction described above: all-trans-13,14-dihydroretinol:acceptor 13,14-oxidoreductas
KEGG reaction R07163

[Enzymes]
- all-trans-retinol 13,14-reductase (EC 1.3.99.23)

[Orthologs]
- all-trans-retinol 13,14-reductase (RETSAT, K09516): human RETSAT

[Cross-references]
- RHEA: 19196
